A mathematical model (Homo sapiens)

Compartments: Brain (size 1) BTO:0000142

Species
- Amyloid: initial 0; fixed; CHEBI:60425. Amyloid fibril

Rules and equations
- gamma = (C_0 - C) / C
- deltamt = sigmao * V * C * gamma
- Amyloid = (1 - 1 / (kb * (exp(ka * time) - 1) + 1)) * deltamt

Parameters
kb = 0.001; ka = 0.5; sigmao = 1; V = 1; C (C*) = 1; C_0 (C) = 2

This is Martins2013 - True and apparent inhibition of amyloid fribril formation (BioModels BIOMD0000000561).

Organism: Homo sapiens
Publication: PMID 23232498
Annotated as: DOID:649, DOID:14330, DOID:10652, GO:1990000

Martins2013 - True and apparent inhibition of amyloid fribril formation
This model is described in the article:
True and apparent inhibition of amyloid fibril formation.
Martins PM.
Prion 2013 Mar-Apr; 7(2): 136-139
Abstract:
A possible therapeutic strategy for amyloid diseases involves the use of small molecule compounds to inhibit protein assembly into insoluble aggregates. According to the recently proposed Crystallization-Like Model, the kinetics of amyloid fibrillization can be retarded by decreasing the frequency of new fibril formation or by decreasing the elongation rate of existing fibrils. To the compounds that affect the nucleation and/or the growth steps we call true inhibitors. An apparent inhibition mechanism may however result from the alteration of thermodynamic properties such as the solubility of the amyloidogenic protein. Apparent inhibitors markedly influence protein aggregation kinetics measured in vitro, yet they are likely to lead to disappointing results when tested in vivo. This is because cells and tissues media are in general much more buffered against small variations in composition than the solutions prepared in lab. Here we show how to discriminate between true and apparent inhibition mechanisms from experimental data on protein aggregation kinetics. The goal is to be able to identify false positives much earlier during the drug development process.